SEED subsystem: Pyruvate metabolism II: acetyl-CoA, acetogenesis from pyruvate

Due to its complexity, the [Pyruvate / Acetyl-CoP / Acetyl-P / Acetate] node of central metabolism is encoded in 3 Subsystems (SS): (i) Pyruvate:ferredoxin oxidoreductase, (ii) Fermentations: Mixed acid, and (iii) this SS: Pyruvate metabolism II: acetyl-CoA, acetogenesis from pyruvate. The combination of VARIANT CODES of all three SSs provides a draft model of this node in each organism. Variant codes for this SSs (only) are explained below.

Decarboxylation of pyruvate to acetyl-CoA can occur oxidatively under aerobic conditions and nonoxidatively under anaerobic conditions. Oxidative decarboxylation, a reaction catalyzed by the pyruvate dehydrogenase complex (PDH), functions primarily during respiratory metabolism, although some function may be retained during anaerobiosis (e.g. see Wagner et al., 2005). During anaerobiosis various microorganisms perform nonoxidative decarboxylation of pyruvate to acetyl-CoA by means of pyruvate formate-lyase (PFL) or Pyruvate:ferredoxin (flavodoxin) oxidoreductase. Pyruvate decarboxylase (EC 4.1.1.1) catalyzes non-oxidative decarboxylation of pyruvate to acetaldehyde. In addition, Pyruvate oxidases catalyze the following reactions:
Pyruvate -> Acetate + CO2 (EC 1.2.2.2) or
Pyruvate -> Acetyl-P + CO2 + H2O2 (EC 1.2.2.3). The roles of these enzymes in metabolism are not completely clear, and are currently under intense investigation (Abdel-Hamid et al., 2005; Schreiner et al., 2005; Schreiner et al., 2006).

ACETATE DISSIMILATION
In the majority of eubacteria acetate dissimilation is catalyzed by PTA-ACK pathway (Phosphate acetyltransferase + Acetate kinase). This reversible pathway can also assimilate acetate, but only when it is present in relatively large concentrations and predominantly functions in the catabolic direction in vivo.
In all acetate-forming Archaea studied so far, the conversion of acetyl-CoA to acetate and the formation of ATP from ADP and phosphate are catalyzed by a single enzyme, an Acetyl-CoA synthetase (ADP-forming) (Brasen et al., 2001). This enzyme represents a novel mechanism of ATP synthesis by the mechanism of substrate-level phosphorylation. ADP-forming acetyl-CoA synthetase is also present in the eukaryotic protists Entamoeba histolytica and Giardia lamblia, and homologous proteins have been found in the genomes of several bacteria (see in Musfeldt et al. 1999; Sanchez et al. 2000). The metabolic function of these putative synthetases in bacteria remains to be demonstrated. Similarity of these proteins with Protein acetyltransferase, regulating AMP-forming Acetyl-CoA synthetase (Starai et al., 2004) is intriguing.

ACETATE ASSIMILATION
The catabolism of acetic acid in microorganisms involves condensation of this compound with CoA to form acetyl-CoA (Ac-CoA) in the presence of ATP and Mg (Wolfe, 2005). Acetyl-coenzyme A synthetase (AMP-forming, EC 6.2.1.1) catalyzes this process in eubacteria and archaea alike. Although reversible in vitro, this reaction is irreversible in vivo due to the presence of intracellular pyrophosphatases (Wolfe, 2005) and serves as the main route of acetate assimilation. The reversible PTA-ACK pathway can assimilate acetate as well, but only in relatively large concentrations.
Note that acetate ActP transporter (Gimenez et al., 2003) is often clustered with Acetyl-CoA synthetase (AMP-forming).
Putative components of the Sir2-like protein acetylation/deacetylation regulatory system for Acetyl-CoA synthetase (Starai et al., 2002 & 2004) are also included in this SS: (i) NAD-dependent protein deacetylase of SIR2 family, (ii) Protein acetyltransferase. A different, NAD-independent acetylation/deacetylation regulatory system that uses AcsA as a substrate has been recently described in B. subtilis (Gardner et al., 2006). It’s orthologs present in many Firmicutes are annotated here as: (iii) Acetyltransferase AcuA, acetyl-CoA synthetase inhibitor and (iv) NAD-independent protein deacetylase AcuC. The role of AcuB located in the same cluster remains unclear (Gardner et al., 2006)


OTHER Acetyl-P-FORMING ENZYMES
Acetyl-P is a central metabolite of vital importance for ATP generation via substrate phosphorylation, as well as several proposed energy-related and signaling roles (Wolfe, 2005). In addition to PAT and ACK, other enzymes evolving acetyl~P are included in this SS as auxiliary functional roles (SSs encoding them in detail are given below):

(i) Pyruvate oxidase (EC 1.2.3.3): Pyr + O2 = Acetyl~P + CO2 + H2O2 (this SS)
(ii) Xylulose-5-phosphate phosphoketolase (EC 4.1.2.9): Xylulose-5P + Pi <=> Acetyl~P + Glyceraldehyde-3P+ H2O. See SS: Fermentation: Lactate for details.
(iii) Fructose-6-phosphate phosphoketolase (EC 4.1.2.22): Fructose-6P + Pi <=> Acetyl~P Erythrose-4P + H2O. See SS: Fermentation: Lactate for details.
(iv) Sulfoacetaldehyde acetyltransferase (XSC, EC 2.3.3.15): Sulfoacetaldehyde + HPO4 = HSO3 + Acetyl~P (dissimilation of sulfonated compounds). Enzyme is widespread in Proteobact and at least a couple Gram(+)s. In most organisms tested PAT is located in immediate vicinity of XSC
(v) Glycine reductase (EC 1.21.4.2) -- present in some strict anaerobes (Arkowitz, Abeles, 1991). It catalyzes acetyl~P production during reductive deamination of glycine, sarcosine, or betaine :
Glycine + Pi + Thioredoxin = Acetyl~P+ NH3 + Thioredoxin disulfide. See SS: Glycine reductase, sarcosine reductase and betaine reductase.

In many organisms these enzymes are located in immediate vicinity of PAT or ACT, suggesting that Acetyl~P formed could be converted by PAT to Acetyl-CoA for anabolism or utilized as P-donor by ACK for ATP generation (Ruff et al., 2003; Wolfe, 2005).

LACTATE 2-MONOOXYDENASE (EC 1.13.12.4)
in S. pneumoniae, lactate oxidase converts lactate, usually regarded as a dead-end product of glucose metabolism in this organism, back to pyruvate, which is then subject to oxidation by pyruvate oxidase to form acetyl phosphate. Based on this finding, it was proposed that the two H2O2-producing oxidases (pyruvate and lactate) act in a concerted manner in the presence of oxygen to obtain a greater amount of energy from glucose than under anaerobiosis, with acetate rather than lactate being the final product of the system (Taniai, Iida, et al.2008)

This subsystem has been initially encoded by master:LienC_UCSD as Acetogenesis_from_Pyruvate.

Literature:
Control of acetyl-coenzyme A synthetase (AcsA) activity by acetylation/deacetylation without NAD(+) involvement in Bacillus subtilis. Gardner JG Journal of bacteriology 2006 Aug, PMID 16855235
In Bacillus subtilis, the sirtuin protein deacetylase, encoded by the srtN gene (formerly yhdZ), and functions encoded by the acuABC genes control the activity of acetyl coenzyme A synthetase. Gardner JG Journal of bacteriology 2009 Mar, PMID 19136592